Organism: Shigella boydii serotype 4 (strain Sb227)

Sub-pathway: putrescine from agmatine
Step 1 of 1: Agmatinase, gene speB (SBO_3052), UniProt Q31WK0, EC 3.5.3.11
  agmatine + H2O = urea + putrescine [RHEA:13929]
  Cofactors: Mn(2+)
  Function: Catalyzes the formation of putrescine from agmatine.
  Evidence for the pathway: by sequence model

Pathway: putrescine biosynthesis via agmatine pathway (amine and polyamine biosynthesis) in Shigella boydii serotype 4 (strain Sb227).
